Text mining of the figure suggests these Homo sapiens genes: PDGFA, EGF, FGFR1, EGFR, KRAS, HRAS, POR, ARAF, BAD

Caption: Somatic variations in genes encoding proteins of the KEGG “Melanoma” signaling pathway. The color of each gene’s node indicates the number of melanomas in which at least one non-synonymous somatic variation has been identified; white indicates no melanomas with reported somatic variation in the gene, while the degree of red saturation indicates the number of melanomas containing somatic variations in that gene (refer to color key in lower left). Square nodes indicate RNA expression in melanoma metastases significantly associated [p ≤ 0.05 no multiple testing correction applied, Cox proportion hazards model, Bogunovic et al. () data], with patient disease-free survival, while circular nodes indicate the absence of any significant association between RNA abundance and patient survival. This graph was generated using the pathwayGraph function to access the KEGG pathway information contained within the R graphite package.
Paper: MelanomaDB: A Web Tool for Integrative Analysis of Melanoma Genomic Information to Identify Disease-Associated Molecular Pathways. Alexander J. Trevarton, et al. Front Oncol. 2013;3:184. PMC3712543, F4
Pathway figure: Somatic variations in genes encoding proteins of the KEGG “Melanoma” signaling pathway
